Reaction: 3'-Phosphoadenylyl sulfate + Chondroitin 4-sulfate trisaccharide <-> Adenosine 3',5'-bisphosphate + Chondroitin 4,6-bissulfate trisaccharide (SABIO-RK)
MetaNetX Reaction: MNXR131919

Ommastrephes sloanei: N-acetylgalactosamine 4-sulfate 6-O-sulfotransferase (EC 2.8.2.33).
  - 3'-Phosphoadenylyl sulfate + Chondroitin 4-sulfate trisaccharide => Adenosine 3',5'-bisphosphate + Chondroitin 4,6-bissulfate trisaccharide; pH 6.8, 25 °C; concentration(Reduced glutathione) 0.02 M, concentration(Ca2+) 0.02 M, Km(Chondroitin 4-sulfate trisaccharide) 1.6e-05 M, concentration(3'-Phosphoadenylyl sulfate) 1e-06 M
Also curated for: Ommastrephes sloanei EC 2.8.2.33 N-acetylgalactosamine 4-sulfate 6-O-sulfotransferase (PMID 10871629).